Ferroptosis in Acute Kidney Injury
The Role of Ferroptosis in Acute Kidney Injury. Jinshi Zhang, et al. Front Mol Biosci. 2022;9:951275. PMC9291723, F1

Overview of the metabolic routes contributing to ferroptosis. This non-exhaustive list includes (1) iron-Fenton reaction. (2) GPX4 antioxidant activity. (3) Lipid metabolism pathway. ACSL4, acyl-coenzyme A synthetase long chain family member 4; ALOX15, arachidonate 15-lipoxygenase; BAP1, BRCA1 associated protein 1; CoQ10, coenzyme Q10; CoQ10 H2, ubiquinol; DPP4, dipeptidyl-peptidase-4; DMT1, divalent metal transporter 1; FTH1, ferritin heavy chain 1; Fer-1, ferrostatin-1; FSP1, ferroptosis suppressor protein 1; Fpn, ferroportin; GPX4, glutathione peroxidase 4; GSH, glutathione; GSSG, oxidized glutathione; Glu, glutamic acid; HO-1, heme oxygenase-1; IL, interleukin; Lip-1, liproxstatin-1; LPCAT3, lysophosphatidylcholine acyltransferase 3; LIP, labile iron pool; NADPH, nicotinamide adenine dinucleotide phosphate; Nrf2, nuclear factor E2 related factor 2; NOX1, NADPH Oxidase 1; NQO-1, NAD(P)H quinone dehydrogenase 1; PUFAs, polyunsaturated fatty acids; ROS, reactive oxygen species; SAT1, spermidine/spermine N1-acetyltransferase 1; System Xc-, glutamate-cystine/antiporter; SLC7A11, solute carrier family 7 member 11; SLC3A2, solute carrier family 3 member 2; TNF-α, tumor necrosis factor-α; TfR, transferrin receptor; Tf, transferrin.

Text mining of the figure suggests these Homo sapiens genes: BAP1, NQO1, FTH1, GPX4, ACSL4, LPCAT3, SAT1, ALOX15, DPP4, TF
